Phosphatidate, yeast-specific (cpd15276) in ModelSEED biochemistry

formula C5H6O8PR2, charge -1, mass 227.0

BiGG pa_SC

Formed in:
- H2O + 0.01 diacylglycerol-pyrophosphate <=> Phosphate + H+ + 0.01 Phosphatidate, yeast-specific (rxn09546)
- 0.27 Palmitoyl-CoA + 0.05 strcoa + 0.01 1-Acyl-sn-glycerol 3-phosphate + 0.06 Lauroyl-CoA + 0.1 Myristoyl-CoA + 0.02 Decanoyl-CoA + 0.17 Hexadecenoyl-CoA + 0.09 Octadecynoyl-CoA + 0.24 Octadecenoyl-CoA <=> CoA + 0.01 Phosphatidate, yeast-specific (rxn09555)
- Phosphatidate, yeast-specific [inside] <=> Phosphatidate, yeast-specific [outside] (rxn09726)
- H2O + 0.01 Lecithin <=> Choline + 0.01 Phosphatidate, yeast-specific (rxn13384)
Consumed in:
- ATP + 0.01 Phosphatidate, yeast-specific <=> ADP + 0.01 diacylglycerol-pyrophosphate (rxn09544)
- CTP + 0.01 Phosphatidate, yeast-specific <=> PPi + 0.01 CDP-diacylglycerol (rxn09550)
- H2O + 0.01 Phosphatidate, yeast-specific <=> Phosphate + 0.01 1,2-Diacylglycerol, yeast-specific (rxn09551)
- CTP + H+ + 0.01 Phosphatidate, yeast-specific <=> PPi + 0.01 cdpdag_BS (rxn30365)